Isolation Membrane (Phagophore)
Signalling relations curated in SPIKE. Organism: Homo sapiens.
First stage of autophagosome formation, crescent shaped  isolation membrane forms and enlarges and closes to form the autophagosome

Upstream: ATG9A activates (+) the regulation of Autophagosome by Isolation Membrane, acting on Isolation Membrane [Yamada 2005, PMID 15755735]
Upstream: VMP1 activates (+) the regulation of Autophagosome by Isolation Membrane, acting on Isolation Membrane. knokc-down promotes accumulation of phagophores (IM) and prolonged omegasomes [Tian 2010, PMID 20550938]
Upstream: LC3-PE activates (+) the regulation of Autophagosome by Isolation Membrane, acting on Isolation Membrane [Kabeya 2000, PMID 11060023]
Upstream: Omegasome activates (+) Isolation Membrane. Isolation Membrane emerges from within the omegasome [Axe 2008, PMID 18725538] [Hayashi-Nishino 2009, PMID 19898463]
Downstream: Isolation Membrane activates (+) Autophagosome. Isolation Membrane expands and closes to form the autophagosome [Axe 2008, PMID 18725538] [Longatti 2009, PMID 19373247]
Interacts with: WIPI2 [PMID 20505359]; MTMR14 [PMID 19590496]; WIPI1 [PMID 15602573, 17618624, 19590496, 20639694]; Atg5/12/16 [PMID 19910472, 20639694]; RAB33B [PMID 18448665]; ATG14 [PMID 18843052, 19223761, 19270696, 20639694]; hVps34 Complex I [PMID 18843052, 19223761, 19270696, 20639694]; LC3-PE [PMID 20639694]; ULK complex [PMID 18443221, 19211835, 19258318, 19597335, 20639694]; MTMR3 [PMID 20059746]